MNXR121909: reaction in the MetaNetX namespace

Reaction: typhasterol + a reduced flavin + O2 = an oxidized flavin + castasterone + H2O
Not balanced or not checked.
Compounds:
- typhasterol (MNXM479117; chebi:27173), C28H48O4, charge 0, SMILES CC(C)[C@H](C)[C@@H](O)[C@H](O)[C@@H](C)[C@H]1CC[C@H]2[C@@H]3CC(=O)[C@H]4C[C@H](O)CC[C@]4(C)[C@H]3CC[C@]12C
- a reduced flavin (MNXM728238; chebi:62787), C12H11N4O2*, charge 0, SMILES [*]N1C2=CC(C)=C(C)C=C2NC2=C1NC(=O)NC2=O
- O2 (MNXM735438; chebi:15379), O2, charge 0, SMILES O=O
- an oxidized flavin (MNXM729100; chebi:60531), C12H8N4O2*, charge -1, SMILES [*]N1C2=CC(C)=C(C)C=C2N=C2C(=O)[N-]C(=O)N=C21
- castasterone (MNXM736443; chebi:23051), C28H48O5, charge 0, SMILES CC(C)[C@H](C)[C@@H](O)[C@H](O)[C@@H](C)[C@H]1CC[C@H]2[C@@H]3CC(=O)[C@H]4C[C@H](O)[C@H](O)C[C@]4(C)[C@H]3CC[C@]12C
- H2O (WATER; mnx:WATER), H2O, charge 0, SMILES [H]O[H]
EC numbers: 1.14.14.M54

The same reaction in each source database:
- MetaCyc RXN-719: typhasterol + dioxygen + a reduced [NADPH-hemoprotein reductase] => castasterone + H2O + an oxidized [NADPH-hemoprotein reductase]
